Khsrp: innate immunity interactions
Curated in InnateDB. Organism: Mus musculus.

Ifna4 interacts with Khsrp (translational regulation; Ifna4 rna). anti bait coimmunoprecipitation, fibroblast, embryo, PMID 21690298
Ifnb1 interacts with Khsrp (translational regulation; Ifnb1 rna). anti bait coimmunoprecipitation, fibroblast, embryo, PMID 21690298
Khsrp interacts with Ctnnb1 (physical association). coimmunoprecipitation, pituitary gland cell line, PMID 17177604